MNXR120522: reaction in the MetaNetX namespace

Reaction: cytidine + agmatine = agmatidine + H2O
Mass and charge balanced.

The same reaction in each source database:
- MetaCyc RXN-16944: agmatine + cytidine = agmatidine + H2O
- ModelSEED rxn41881: Agmatine + Cytidine = H2O + agmatidine
